Organism: Homo sapiens
Location: Cell membrane; Single-pass type I membrane protein
General function: Involved in calcium ion binding
Specific function: Potential calcium-dependent cell-adhesion protein
Domains: Cadherin (PF00028), Cadherin_2 (PF08266), Protocadherin (PF08374)

## Associated metabolites
Calcium

## Gene Ontology
Component: membrane; cell part; plasma membrane
Function: cation binding; calcium ion binding; ion binding; metal ion binding; binding
Process: homophilic cell adhesion; cell-cell adhesion; cell adhesion; cellular process

## References
PMID 15489334, PMID 17974005, PMID 15057823

Protein: Protocadherin-9 (gene PCDH9, UniProt Q9HC56, HMDBP07932, locus 13q21.32)